SELENOI (ethanolaminephosphotransferase 1 (CDP-ethanolamine-specific))
Signalling relations curated in SPIKE. Organism: Homo sapiens.

- Interacts with: EWSR1 (Y2H) [PMID 16189514]